MNXR101893: NADPH Quinone Reductase (2-Demethylmenaquinone-8)

Reaction: H(+) (MNXM1) + 2-demethylmenaquinone-8 (MNXM2178) + NADPH (MNXM738702) = 2-demethylmenaquinol-8 (MNXM558) + NADP(+) (MNXM5)
Mass and charge balanced.
EC numbers: 1.6.5.2 (NAD(P)H dehydrogenase (quinone)); 1.6.99.6 (Transferred entry: 1.6.5.10)

The same reaction in each source database:
- BiGG NADPHQR4 (NADPH Quinone Reductase (2-Demethylmenaquinone-8)): 2-Demethylmenaquinol 8 + Nicotinamide adenine dinucleotide phosphate = 2-Demethylmenaquinone 8 + H+ + Nicotinamide adenine dinucleotide phosphate - reduced
- Rhea 30511: 2-demethylmenaquinone-8 + NADPH + H(+) = 2-demethylmenaquinol-8 + NADP(+)
- ModelSEED rxn08979 (quinone reductase; DT-diaphorase; NAD(P)H dehydrogenase; NAD(P)H dehydrogenase (quinone); NAD(P)H menadione reductase; NAD(P)H-quinone dehydrogenase; NAD(P)H-quinone oxidoreductase; NAD(P)H2 dehydrogenase (quinone); NAD(P)H: (quinone-acceptor)oxidoreductase; NAD(P)H: menadione oxidoreductase; NAD(P)H:(quinone-acceptor) oxidoreductase; NAD(P)H:quinone oxidoreductase; NADH-menadione reductase; NADPH Quinone Reductase (2-Demethylmenaquinone-8); NQO1; NQOR-RXN.c.metaexp.CPD-12115_DEMETHYLMENAQUINONE_NADP_NADPH; QR1; dehydrogenase, reduced nicotinamide adenine dinucleotide (phosphate, quinone); diaphorase; flavoprotein NAD(P)H-quinone reductase; menadione oxidoreductase; menadione reductase; naphthoquinone reductase; p-benzoquinone reductase; phylloquinone reductase; reduced NAD(P)H dehydrogenase; reduced nicotinamide-adenine dinucleotide (phosphate) dehydrogenase; viologen accepting pyridine nucleotide oxidoreductase; vitamin K reductase; vitamin-K reductase): NADPH + H+ + 2-Demethylmenaquinone 8 = NADP + 2-Demethylmenaquinol 8
- ModelSEED rxn36870 (quinone reductase; DT-diaphorase; NAD(P)H dehydrogenase; NAD(P)H dehydrogenase (quinone); NAD(P)H menadione reductase; NAD(P)H-quinone dehydrogenase; NAD(P)H-quinone oxidoreductase; NAD(P)H2 dehydrogenase (quinone); NAD(P)H: (quinone-acceptor)oxidoreductase; NAD(P)H: menadione oxidoreductase; NAD(P)H:(quinone-acceptor) oxidoreductase; NAD(P)H:quinone oxidoreductase; NADH-menadione reductase; NADPH Quinone Reductase (2-Demethylmenaquinone-8); NQO1; NQOR-RXN.d.metaexp.CPD-12115_DEMETHYLMENAQUINONE_NADP_NADPH; QR1; dehydrogenase, reduced nicotinamide adenine dinucleotide (phosphate, quinone); diaphorase; flavoprotein NAD(P)H-quinone reductase; menadione oxidoreductase; menadione reductase; naphthoquinone reductase; p-benzoquinone reductase; phylloquinone reductase; reduced NAD(P)H dehydrogenase; reduced nicotinamide-adenine dinucleotide (phosphate) dehydrogenase; viologen accepting pyridine nucleotide oxidoreductase; vitamin K reductase; vitamin-K reductase): NADPH + H+ + 2-Demethylmenaquinone 8 = NADP + 2-Demethylmenaquinol 8
